MNXR205047: reaction in the MetaNetX namespace

Reaction: (5Z,8Z,11Z)-eicosatrienoyl-CoA (MNXM1371778) + H2O (WATER) = H(+) (MNXM1) + CoA (MNXM727276) + (5Z,8Z,11Z)-eicosatrienoate (MNXM735122)
Mass and charge balanced.
Compounds:
- (5Z,8Z,11Z)-eicosatrienoyl-CoA (MNXM1371778; chebi:234423), C41H64N7O17P3S, charge -4, SMILES CCCCCCCC/C=C\C/C=C\C/C=C\CCCC(=O)SCCNC(=O)CCNC(=O)[C@H](O)C(C)(C)COP(=O)([O-])OP(=O)([O-])OC[C@H]1O[C@@H](N2C=NC3=C2N=CN=C3N)[C@H](O)[C@@H]1OP(=O)([O-])[O-]
- H2O (WATER; mnx:WATER), H2O, charge 0, SMILES [H]O[H]
- H(+) (MNXM1; mnx:PROTON), H, charge 1, SMILES [H+]
- CoA (MNXM727276; chebi:57287), C21H32N7O16P3S, charge -4, SMILES CC(C)(COP(=O)([O-])OP(=O)([O-])OC[C@H]1O[C@@H](N2C=NC3=C2N=CN=C3N)[C@H](O)[C@@H]1OP(=O)([O-])[O-])[C@@H](O)C(=O)NCCC(=O)NCCS
- (5Z,8Z,11Z)-eicosatrienoate (MNXM735122; chebi:78043), C20H33O2, charge -1, SMILES CCCCCCCC/C=C\C/C=C\C/C=C\CCCC(=O)[O-]

The same reaction in each source database:
- VMH HMR_0306: Water + 5Z,8Z,11Z-Eicosatrienoyl Coenzyme A => Coenzyme A + 5Z,8Z,11Z-Eicosatrienoic Acid
